Left side:
- a ganglioside GM1 [α-N-acetylneuraminosyl-(2→3)-[β-D-galactosyl-(1→3)-N-acetyl-β-D-galactosaminyl-(1→4)]-β-D-galactosyl-(1→4)-β-D-glucosyl-(1↔1')-ceramide(1−)]: CHEBI:82639; formula C41H66N3O31R2, charge -1; SMILES *C(=O)N[C@@H](CO[C@@H]1O[C@H](CO)[C@@H](O[C@@H]2O[C@H](CO)[C@H](O[C@@H]3O[C@H](CO)[C@H](O)[C@H](O[C@@H]4O[C@H](CO)[C@H](O)[C@H](O)[C@H]4O)[C@H]3NC(C)=O)[C@H](O[C@]3(C(=O)[O-])C[C@H](O)[C@@H](NC(C)=O)[C@H]([C@H](O)[C@H](O)CO)O3)[C@H]2O)[C@H](O)[C@H]1O)[C@@H](*)O
- GDP-beta-L-fucose [GDP-β-L-fucose(2−)]: CHEBI:57273; formula C16H23N5O15P2, charge -2; SMILES C[C@@H]1O[C@H](OP(=O)([O-])OP(=O)([O-])OC[C@H]2O[C@@H](n3cnc4c(=O)[nH]c(N)nc43)[C@H](O)[C@@H]2O)[C@@H](O)[C@H](O)[C@@H]1O
Right side:
- a ganglioside Fuc-GM1 [α-L-Fuc-(1→2)-β-D-Gal-(1→3)-β-D-GlcNAc-(1→4)-[α-Neu5Ac-(2→3)]-β-D-Gal-(1→4)-β-D-Glc-Cer(1−)]: CHEBI:90189; formula C47H76N3O35R2, charge -1; SMILES *C(=O)N[C@@H](CO[C@@H]1O[C@H](CO)[C@@H](O[C@@H]2O[C@H](CO)[C@H](O[C@@H]3O[C@H](CO)[C@H](O)[C@H](O[C@@H]4O[C@H](CO)[C@H](O)[C@H](O)[C@H]4O[C@@H]4O[C@@H](C)[C@@H](O)[C@@H](O)[C@@H]4O)[C@H]3NC(C)=O)[C@H](O[C@]3(C(=O)[O-])C[C@H](O)[C@@H](NC(C)=O)[C@H]([C@H](O)[C@H](O)CO)O3)[C@H]2O)[C@H](O)[C@H]1O)[C@@H](*)O
- GDP [GDP(3−)]: CHEBI:58189; formula C10H12N5O11P2, charge -3; SMILES Nc1nc2c(ncn2[C@@H]2O[C@H](COP(=O)([O-])OP(=O)([O-])[O-])[C@@H](O)[C@H]2O)c(=O)[nH]1
- H(+) [hydron]: CHEBI:15378; formula H, charge 1; SMILES [H+]
Reaction SMILES (left to right): *C(=O)N[C@@H](CO[C@@H]1O[C@H](CO)[C@@H](O[C@@H]2O[C@H](CO)[C@H](O[C@@H]3O[C@H](CO)[C@H](O)[C@H](O[C@@H]4O[C@H](CO)[C@H](O)[C@H](O)[C@H]4O)[C@H]3NC(C)=O)[C@H](O[C@]3(C(=O)[O-])C[C@H](O)[C@@H](NC(C)=O)[C@]([H])([C@H](O)[C@H](O)CO)O3)[C@H]2O)[C@H](O)[C@H]1O)[C@@H](*)O.C[C@@H]1O[C@H](OP(=O)([O-])OP(=O)([O-])OC[C@H]2O[C@@H](N3/C=N\C4=C3N=C(N)NC4=O)[C@H](O)[C@@H]2O)[C@@H](O)[C@H](O)[C@@H]1O>>*C(=O)N[C@@H](CO[C@@H]1O[C@H](CO)[C@@H](O[C@@H]2O[C@H](CO)[C@H](O[C@@H]3O[C@H](CO)[C@H](O)[C@H](O[C@@H]4O[C@H](CO)[C@H](O)[C@H](O)[C@H]4O[C@@H]4O[C@@H](C)[C@@H](O)[C@@H](O)[C@@H]4O)[C@H]3NC(C)=O)[C@H](O[C@]3(C(=O)[O-])C[C@H](O)[C@@H](NC(C)=O)[C@]([H])([C@H](O)[C@H](O)CO)O3)[C@H]2O)[C@H](O)[C@H]1O)[C@@H](*)O.NC1=NC2=C(N=CN2[C@@H]2O[C@H](COP(=O)([O-])OP(=O)([O-])[O-])[C@@H](O)[C@H]2O)C(=O)N1.[H+]
Status: approved, chemically balanced.

Enzymes curated in Swiss-Prot (33 proteins, 23 organisms):
- Bos taurus (Bovine): FUT1, Galactoside alpha-(1,2)-fucosyltransferase 1 (F6Q1T7; physiological direction left-to-right; experimental; PMID:10814703); FUT2, Galactoside alpha-(1,2)-fucosyltransferase 2 (Q28113; physiological direction left-to-right; experimental; PMID:10814703); SEC1, Galactoside 2-alpha-L-fucosyltransferase SEC1 (Q9TTY3; physiological direction left-to-right; experimental; PMID:10814703)
- Mus musculus (Mouse): Fut1, Galactoside alpha-(1,2)-fucosyltransferase 1 (O09160; physiological direction left-to-right; by similarity); Sec1, Galactoside 2-alpha-L-fucosyltransferase Sec1 (P97353; physiological direction left-to-right; by similarity); Fut2, Galactoside alpha-(1,2)-fucosyltransferase 2 (Q9JL27; physiological direction left-to-right; experimental; PMID:11368156, PMID:14967068)
- Alouatta belzebul (Red-handed howler monkey): FUT1, Galactoside alpha-(1,2)-fucosyltransferase 1 (Q866E1; physiological direction left-to-right; by similarity)
- Alouatta caraya (Black howler monkey): FUT1, Galactoside alpha-(1,2)-fucosyltransferase 1 (Q866E4; physiological direction left-to-right; by similarity)
- Aotus azarae (Azara's night monkey) (Simia azarae): FUT1, Galactoside alpha-(1,2)-fucosyltransferase 1 (Q866E6; physiological direction left-to-right; by similarity)
- Aotus nancymaae (Ma's night monkey): FUT1, Galactoside alpha-(1,2)-fucosyltransferase 1 (Q866E7; physiological direction left-to-right; by similarity)
- Ateles belzebuth (White-bellied spider monkey): FUT1, Galactoside alpha-(1,2)-fucosyltransferase 1 (Q866C7; physiological direction left-to-right; by similarity)
- Gorilla gorilla gorilla (Western lowland gorilla): FUT2, Galactoside alpha-(1,2)-fucosyltransferase 2 (O77486; physiological direction left-to-right; by similarity); FUT1, Galactoside alpha-(1,2)-fucosyltransferase 1 (Q9TUD4; physiological direction left-to-right; by similarity)
- Homo sapiens (Human): FUT1, Galactoside alpha-(1,2)-fucosyltransferase 1 (P19526; physiological direction left-to-right; by similarity); FUT2, Galactoside alpha-(1,2)-fucosyltransferase 2 (Q10981; physiological direction left-to-right; by similarity)
- Hylobates lar (Lar gibbon) (White-handed gibbon): FUT2, Galactoside alpha-(1,2)-fucosyltransferase 2 (Q9TTC7; physiological direction left-to-right; by similarity)
- Lagothrix lagotricha (Brown woolly monkey) (Humboldt's woolly monkey): FUT1, Galactoside alpha-(1,2)-fucosyltransferase 1 (Q866C9; physiological direction left-to-right; by similarity)
- Leontocebus fuscicollis (Brown-mantled tamarin) (Saguinus fuscicollis): FUT1, Galactoside alpha-(1,2)-fucosyltransferase 1 (Q866D2; physiological direction left-to-right; by similarity)
- Leontopithecus chrysomelas (Golden-headed lion tamarin) (Midas chrysomelas): FUT1, Galactoside alpha-(1,2)-fucosyltransferase 1 (Q866D6; physiological direction left-to-right; by similarity)
- Mico humeralifer (Black and white tassel-ear marmoset) (Callithrix humeralifera): FUT1, Galactoside alpha-(1,2)-fucosyltransferase 1 (Q866D9; physiological direction left-to-right; by similarity)
- Oryctolagus cuniculus (Rabbit): FUT1, Galactoside alpha-(1,2)-fucosyltransferase 1 (Q10979; physiological direction left-to-right; by similarity); FUT2, Galactoside alpha-(1,2)-fucosyltransferase 2 (Q10983; physiological direction left-to-right; by similarity)
- Pan troglodytes (Chimpanzee): FUT2, Galactoside alpha-(1,2)-fucosyltransferase 2 (O77485; physiological direction left-to-right; by similarity); FUT1, Galactoside alpha-(1,2)-fucosyltransferase 1 (Q9TUD6; physiological direction left-to-right; by similarity)
- Plecturocebus brunneus (Brown titi monkey) (Callicebus brunneus): FUT1, Galactoside alpha-(1,2)-fucosyltransferase 1 (Q866C5; physiological direction left-to-right; by similarity)
- Pongo pygmaeus (Bornean orangutan): FUT2, Galactoside alpha-(1,2)-fucosyltransferase 2 (O77487; physiological direction left-to-right; by similarity)
- Rattus norvegicus (Rat): Fut1, Galactoside alpha-(1,2)-fucosyltransferase 1 (Q10980; physiological direction left-to-right; by similarity); Fut2, Galactoside alpha-(1,2)-fucosyltransferase 2 (Q10984; physiological direction left-to-right; by similarity)
- Saimiri boliviensis boliviensis (Bolivian squirrel monkey): FUT1, Galactoside alpha-(1,2)-fucosyltransferase 1 (Q866F0; physiological direction left-to-right; by similarity)
- Saimiri sciureus (Common squirrel monkey): FUT1, Galactoside alpha-(1,2)-fucosyltransferase 1 (Q866F1; physiological direction left-to-right; by similarity)
- Sapajus apella (Brown-capped capuchin) (Cebus apella): FUT1, Galactoside alpha-(1,2)-fucosyltransferase 1 (Q866E8; physiological direction left-to-right; by similarity)
- Sus scrofa (Pig): FUT2, Galactoside alpha-(1,2)-fucosyltransferase 2 (Q10982; physiological direction left-to-right; by similarity); FUT1, Galactoside alpha-(1,2)-fucosyltransferase 1 (Q29043; physiological direction left-to-right; by similarity)

Literature: PMID:10814703

These participants make up RHEA:48292: a ganglioside GM1 + GDP-beta-L-fucose = a ganglioside Fuc-GM1 + GDP + H(+)
Cross-references: Reactome R-HSA-9846332.2
General form of 1 reaction(s):
- a ganglioside GM1 (d18:1(4E)) + GDP-beta-L-fucose = a ganglioside Fuc-GM1 (d18:1(4E)) + GDP + H(+) (RHEA:42040)
